A glycan

Properties:
  Mass: 2352.2 (Asn)
  Composition: (Gal)2 (GlcNAc)4 (LFuc)1 (Man)3 (Neu5Ac)2 (Asn)1

The glycan described above: DS 1
KEGG glycan G01403
Also called: (Gal)2 (GlcNAc)4 (LFuc)1 (Man)3 (Neu5Ac)2 (Asn)1

References:
  Olczak M and Watorek W. Structural analysis of N-glycans from human neutrophil azurocidin. Biochem Biophys Res Commun 293:213-9 (2002) PMID:12054586
